Pathway figure: Membrane Phospholipids, EML4-ALK and Hsp90 as Novel Targets in Lung Cancer Treatment
Paper: Membrane Phospholipids, EML4-ALK and Hsp90 as Novel Targets in Lung Cancer Treatment. Andrei Laszlo, et al. Cancer J. ;19(3):238-246. PMC3718064, F2

Caption: The downstream signaling pathways include the Rat sarcoma (Ras), mitogen activated protein (MAP), extracellular signal regulated kinase (ERK), phosphoinositide 3-kinase (PI3K), Akt, Janus activated kinase (JAK3) and Signal Transducer and Activator of Transcription (STAT3) signaling pathways. In general, the RAS/MEK/ERK pathway drives cell proliferation, and the PI3K/Akt and JAK3-STAT3 pathways play pro-survival roles. Although different ALK fusions may differentially activate downstream signaling pathways, EML4-ALK signals through ERK and PI3K. Activation of the RAS/MEK/ERK and PI3K/Akt pathways play key roles in EML4-ALK–mediated cellular oncogenesis.
